MNXR120135: reaction in the MetaNetX namespace

Reaction: 2-oxoglutarate (MNXM1368744) + L-Homotyrosine (MNXM59438) + O2 (MNXM735438) = CO2 (MNXM13) + 3-hydroxy-L-homotyrosine (MNXM147786) + succinate (MNXM25)
Mass and charge balanced.
EC numbers: 1.14.11

The same reaction in each source database:
- MetaCyc RXN-16497: L-homotyrosine + 2-oxoglutarate + dioxygen => 3-hydroxy-L-homotyrosine + succinate + CO2
- ModelSEED rxn42093: O2 + 2-Oxoglutarate + L-Homotyrosine = CO2 + Succinate + 3-hydroxy-L-homotyrosine
